Organism: Prochlorococcus marinus subsp. pastoris (strain CCMP1986 / NIES-2087 / MED4)

Sub-pathway: L-tryptophan from chorismate
Step 2 of 5: Anthranilate phosphoribosyltransferase, gene trpD (PMM0952), UniProt Q7TU90, EC 2.4.2.18
  N-(5-phospho-beta-D-ribosyl)anthranilate + diphosphate = 5-phospho-alpha-D-ribose 1-diphosphate + anthranilate [RHEA:11768]
  Cofactors: Mg(2+)
  Function: Catalyzes the transfer of the phosphoribosyl group of 5-phosphorylribose-1-pyrophosphate (PRPP) to anthranilate to yield N-(5'-phosphoribosyl)-anthranilate (PRA).
  Evidence for the pathway: by sequence model
Step 4 of 5: Indole-3-glycerol phosphate synthase, gene trpC (PMM1297), UniProt Q7TU64, EC 4.1.1.48
  1-(2-carboxyphenylamino)-1-deoxy-D-ribulose 5-phosphate + H(+) = (1S,2R)-1-C-(indol-3-yl)glycerol 3-phosphate + CO2 + H2O [RHEA:23476]
  Evidence for the pathway: by sequence model
Step 5 of 5: Tryptophan synthase alpha chain, gene trpA (PMM0572), UniProt Q7TUC8, EC 4.2.1.20
  (1S,2R)-1-C-(indol-3-yl)glycerol 3-phosphate + L-serine = D-glyceraldehyde 3-phosphate + L-tryptophan + H2O [RHEA:10532]
  Function: The alpha subunit is responsible for the aldol cleavage of indoleglycerol phosphate to indole and glyceraldehyde 3-phosphate.
  Evidence for the pathway: by sequence model
Step 5 of 5: Tryptophan synthase beta chain, gene trpB (PMM0164), UniProt Q7TUH0, EC 4.2.1.20
  (1S,2R)-1-C-(indol-3-yl)glycerol 3-phosphate + L-serine = D-glyceraldehyde 3-phosphate + L-tryptophan + H2O [RHEA:10532]
  Cofactors: pyridoxal 5'-phosphate
  Function: The beta subunit is responsible for the synthesis of L-tryptophan from indole and L-serine.
  Evidence for the pathway: by sequence model

Pathway: L-tryptophan biosynthesis (amino-acid biosynthesis) in Prochlorococcus marinus subsp. pastoris (strain CCMP1986 / NIES-2087 / MED4).
